Relations of Homo sapiens NCBP1 in Comparative Toxicogenomics Database, through Pathway Commons
Gene-to-gene relations here were derived automatically, often by joining two papers through a shared chemical. They need not mean that one gene acts on the other.

NCBP1 has its state changed by OGA.
NCBP1 is affected by (-)-demecolcine [PMID 23649840]; 2,2',4,4'-Tetrabromodiphenyl ether [PMID 31675489]; 2-methylcholine [PMID 21179406]; Bisphenol B [PMID 34186270]; Cuprizon [PMID 34122009]; FR900359 [PMID 37730182]; Lactic Acid [PMID 30851411]; Resveratrol [PMID 23557933]; Vincristine [PMID 23649840]; Yessotoxin [PMID 30679557]; aflatoxin B1 [PMID 27153756]; all-trans-retinoic acid [PMID 23724009]; aristolochic acid A [PMID 33212167]; benzatropine [PMID 34122009]; benzo[a]pyrene [PMID 30157460]; benzo[e]pyrene [PMID 30157460]; bisphenol A [PMID 29275510, 31601247, 37567409]; bisphenol F [PMID 34186270]; clozapine [PMID 34122009]; coumestrol [PMID 19167446]; enzyme inhibitor [PMID 23301498]; ethyl methanesulfonate [PMID 23649840]; formaldehyde [PMID 23649840]; fulvestrant [PMID 31601247]; gemcitabine [PMID 17039268].
NCBP1 is affected by hydrogen peroxide [PMID 20044591]; ivermectin [PMID 32959892]; lead(0) [PMID 28903495]; methapyrilene [PMID 30157460]; methyl methanesulfonate [PMID 23649840]; oxaliplatin [PMID 17762391]; ribonucleotide; sodium arsenite [PMID 30528433]; torkinib [PMID 30679557]; urethane [PMID 28818685]; valproic acid [PMID 23179753, 29154799].